TSAR1 and TSAR2 overexpression specifically modulates the  biosynthesis pathway in M
The bHLH Transcription Factors TSAR1 and TSAR2 Regulate Triterpene Saponin Biosynthesis in Medicago truncatula. Jan Mertens, et al. Plant Physiol. 2016 Jan;170(1):194-210. PMC4704604, F7

TSAR1 and TSAR2 overexpression specifically modulates the biosynthesis pathway in M. truncatula. Log base 2 values of the fold up-regulation of biosynthetic genes in TSAR1OE and TSAR2OE roots relative to the control roots were calculated using Cufflinks () and are depicted by color codes (left and right for TSAR1 and TSAR2, respectively).
